PARS2 (Homo sapiens): relations recorded in Comparative Toxicogenomics Database
Pathway Commons computed the links between genes from records about chemicals. Many just mean that two genes share a chemical or a treatment in the cited papers.

PARS2 is affected by 2-palmitoylglycerol [PMID 37199045]; CGP 52608 [PMID 28238834]; Delta(9)-tetrahydrocannabinol [PMID 29691375]; Lactic Acid [PMID 30851411]; benzo[a]pyrene [PMID 33278487]; cisplatin [PMID 27392435]; dicrotophos [PMID 28302478]; doxorubicin [PMID 29803840]; formaldehyde [PMID 20655997]; iron dichloride [PMID 35984750]; lead(0) [PMID 19921347]; paracetamol [PMID 25704631, 33387578]; tris(2-butoxyethyl) phosphate [PMID 29024780]; urethane [PMID 28818685].
PARS2 is in a complex with RORA.